Gluconeogenesis in Herminiimonas arsenicoxydans

Class: Carbohydrate biosynthesis

Member: Fructose-1,6-bisphosphatase class 1, gene fbp (HEAR0572), UniProt A4G2P0, EC 3.1.3.11
  beta-D-fructose 1,6-bisphosphate + H2O = beta-D-fructose 6-phosphate + phosphate [RHEA:11064]
  Cofactors: Mg(2+)
  Location: Cytoplasm
  Evidence for the pathway: by sequence model
Member: Triosephosphate isomerase, gene tpiA (HEAR1828), UniProt A4G646, EC 5.3.1.1
  D-glyceraldehyde 3-phosphate = dihydroxyacetone phosphate [RHEA:18585]
  Location: Cytoplasm
  Function: Involved in the gluconeogenesis. Catalyzes stereospecifically the conversion of dihydroxyacetone phosphate (DHAP) to D-glyceraldehyde-3-phosphate (G3P).
  Evidence for the pathway: by sequence model
